A mathematical model (Homo sapiens)


Species
- PLCe: symbol P0; initial 0; UniProt P9P212
- compl_PIP2_PLCe: symbol P1; initial 0; PubChem 5497157; UniProt P9P212
- compl_Ca-channel: symbol P2; initial 0; UniProt P62942 FKBP1A; UniProt Q14643 ITPR1
- free_Ca_ER: symbol P3; initial 0; CHEBI:64301
- CALR_Ca: symbol P4; initial 0; CHEBI:64301
- Ca: symbol P5; initial 0; CHEBI:64301
- CAM: symbol P6; initial 0; UniProt P62158 CALM1
- CAM_Ca: symbol P7; initial 0; UniProt P62158 CALM1
- act_Calcineurin: symbol P8; initial 0; UniProt Q08209 PPP3CA
- NFATc_P: symbol P9; initial 0; UniProt O95644 NFATC1
- NFATc: symbol P10; initial 0; UniProt O95644 NFATC1
- JNK1: symbol P11; initial 0; UniProt P45983 MAPK8
- CSNK1A1: symbol P12; initial 0; UniProt Q6PJ06
- RAC1: symbol P13; initial 0; UniProt P63000 RAC1
- DGC: symbol P14; initial 0; UniProt P11532 DMD
- Grb2: symbol P15; initial 0; UniProt P62993 GRB2
- NFATc_MEF2c_GATA4_DNA: symbol P17; initial 0; UniProt O95644 NFATC1; UniProt P43694 GATA4; UniProt Q06413 MEF2C
- PAK1: symbol P16; initial 0; UniProt Q13153 PAK1
- NFATc_com_DNA: symbol P19; initial 0; UniProt O95644 NFATC1
- NFATc_SP1_SP3_DNA: symbol P18; initial 0; UniProt O95644 NFATC1; UniProt Q02447 SP3; UniProt P08047 SP1
- ANF: symbol P21; initial 0; UniProt P01160 NPPA
- aActin: symbol P20; initial 0; UniProt P68133 ACTA1
- p21: symbol P23; initial 0; UniProt P38936 CDKN1A
- MLC2: symbol P22; initial 0
- MYF5: symbol P25; initial 0; UniProt P13349 MYF5
- UTRNA: symbol P24; initial 0; UniProt P46939 UTRN
- E+RAP2B: symbol P27; initial 0
- Si-RAP2B: symbol P26; initial 0
- Dys+: symbol P29; initial 0; FMA:62357
- RAP2B: symbol P28; initial 0; UniProt P61225 RAP2B
- Si-CSNK1A1: symbol P31; initial 0
- Dys-: symbol P30; initial 0; FMA:62357
- Si-UTRNA: symbol P34; initial 0
- Si-NFATc: symbol P35; initial 0
- E+CSNK1A1: symbol P32; initial 0
- Si-MYF5: symbol P33; initial 0
- Si-Calcineurin: symbol P38; initial 0
- E+JNK1: symbol P39; initial 0
- E+NFATc: symbol P36; initial 0
- E+calcineurin: symbol P37; initial 0
- active_DGC: symbol P42; initial 0; UniProt P11532 DMD
- MEK: symbol P43; initial 0; UniProt Q02750 MAP2K1
- Si-JNK1: symbol P40; initial 0
- SOS1: symbol P41; initial 0; UniProt Q07889 SOS1
- free_NFATc_nuc: symbol P46; initial 0; UniProt O95644 NFATC1
- active_JNK1: symbol P47; initial 0; UniProt P45983 MAPK8
- c-Jun_P: symbol P44; initial 0; UniProt P05412 JUN
- NFATc_nuc: symbol P45; initial 0; UniProt O95644 NFATC1
- E2F_active: symbol P51; initial 0; UniProt Q01094 E2F1
- CDK6: symbol P50; initial 0; UniProt Q00534 CDK6
- CDK4: symbol P49; initial 0; UniProt P11802 CDK4
- CDK2: symbol P48; initial 0; UniProt P24941 CDK2
- E2F: symbol P55; initial 0; UniProt Q01094 E2F1
- RB: symbol P54; initial 0; UniProt P06400 RB1
- E2F_phos: symbol P53; initial 0; UniProt Q01094 E2F1
- RB_phos_inactive: symbol P52; initial 0; UniProt P06400 RB1
- Calcineurin: symbol P59; initial 0; UniProt Q08209 PPP3CA
- act_p53: symbol P58; initial 0; UniProt P04637 TP53
- E2F_RB_compl: symbol P57; initial 0; UniProt P06400 RB1
- S-Phase_genes: symbol P56; initial 0; GO:1901989
- hypo_Silen_MYF5: symbol P63; initial 0
- hypo_Silen_UTRNA: symbol P62; initial 0
- deact_NFATc_P: symbol P61; initial 0; UniProt O95644 NFATC1
- NFATc_comp_DNA: symbol P60; initial 0; UniProt O95644 NFATC1
- p53: symbol P64; initial 0; UniProt P04637 TP53

Reactions
1. bind_PIP2 (protein complex formation): PLCe => compl_PIP2_PLCe
   GO:0006461, GO:0005515
2. act_IP3: compl_PIP2_PLCe => compl_Ca-channel
   GO:2000273
3. reg_Ca-channel: compl_Ca-channel => free_Ca_ER
   GO:0015278
4. reg_CALR: compl_Ca-channel => CALR_Ca
   GO:0050790
5. free_CALR: CALR_Ca => Ca
   GO:0015278
6. free_channel: free_Ca_ER => Ca
   GO:0015278
7. bind_CAM_Ca: CAM + 2 Ca => CAM_Ca
   GO:0005509
8. gen_CAM (production): (nothing) => CAM
9. act_Calcineurin: Calcineurin + CAM_Ca => act_Calcineurin
   GO:0032147
10. phosph_NFATc_CSNK1A1 (phosphorylation): 2 NFATc + CSNK1A1 => NFATc_P
   GO:0006468
11. dephosph (dephosphorylation): act_Calcineurin + NFATc_P => Calcineurin + NFATc
   GO:0006470
12. act_JNK1: MEK + JNK1 => active_JNK1
   GO:0032147
13. act_RAC1: SOS1 => RAC1
   GO:0051247
14. act_Grb2: active_DGC => Grb2
   GO:0051247
15. act_PAK1: RAC1 => PAK1
   GO:0051247
16. bind_NFATc_DNA_p21: NFATc_nuc => NFATc_SP1_SP3_DNA
   GO:0051525
17. up-reg_p21: NFATc_SP1_SP3_DNA => free_NFATc_nuc + p21
   GO:0010628
18. up-reg_genes: NFATc_MEF2c_GATA4_DNA => free_NFATc_nuc + aActin + ANF + MLC2
   GO:0010628
19. up-reg_MYF5: NFATc_comp_DNA => hypo_Silen_MYF5 + free_NFATc_nuc + MYF5
   GO:0010628
20. up-reg_UTRNA: NFATc_com_DNA => hypo_Silen_UTRNA + free_NFATc_nuc + UTRNA
   GO:0010628
21. rem_ANF (consumption): ANF => (nothing)
22. rem_MLC2 (consumption): MLC2 => (nothing)
23. rem_p21 (consumption): p21 => (nothing)
24. rem_aActin (consumption): aActin => (nothing)
25. rem_MYF5 (consumption): MYF5 => (nothing)
26. rem_UTRNA (consumption): UTRNA => (nothing)
27. init_E+RAP2B (production): (nothing) => E+RAP2B
28. rem_Si-RAP2B (consumption): Si-RAP2B => (nothing)
29. up-reg_RAP2B: E+RAP2B => RAP2B
   GO:0010628
30. down-reg_RAP2B: RAP2B => 2 RAP2B + Si-RAP2B
   GO:0010629
31. init_Dys (production): (nothing) => Dys+
32. act_PLCe: RAP2B => PLCe
   GO:0051247
33. DGC-loss (consumption): DGC => Dys-
34. rem_Si-CSNK1A1 (consumption): Si-CSNK1A1 => (nothing)
35. rem_Dys (consumption): Dys- => (nothing)
36. generat_DGC (production): Dys+ => DGC
   GO:0006461
37. up_reg_CSNK1A1: E+CSNK1A1 => CSNK1A1
   GO:0010628
38. inhib_transcr_p21: c-Jun_P + p21 => (nothing)
   GO:0010629
39. init_E+CSNK1A1 (production): (nothing) => E+CSNK1A1
40. down-reg_CSNK1A1: CSNK1A1 => Si-CSNK1A1 + 2 CSNK1A1
   GO:0010629
41. down-reg_UTRNA: UTRNA + 2 hypo_Silen_UTRNA => Si-UTRNA + UTRNA
   GO:0010629
42. rem_Si-MYF5 (consumption): Si-MYF5 => (nothing)
43. rem_Si-UTRNA (consumption): Si-UTRNA => (nothing)
44. down-reg_MYF5: 2 hypo_Silen_MYF5 + MYF5 => Si-MYF5 + MYF5
   GO:0010629
45. up-reg_NFATc: Si-NFATc + E+NFATc => NFATc
   GO:0010628
46. init_E+NFATc (production): (nothing) => E+NFATc
47. rem_Si-NFATc (consumption): Si-NFATc => (nothing)
48. down-reg_NFATc: E+NFATc => Si-NFATc
   GO:0010629
49. rem_Si-Calcineurin (consumption): Si-Calcineurin => (nothing)
50. down-reg_Calcineurin: E+calcineurin => Si-Calcineurin
   GO:0010629
51. up-reg_Calcineurin: E+calcineurin => Calcineurin
   GO:0010628
52. init_E+Calcineurin (production): (nothing) => E+calcineurin
53. init_E+JNK1 (production): (nothing) => E+JNK1
54. rem_Si-JNK1 (consumption): Si-JNK1 => (nothing)
55. down-reg_JNK1: 2 JNK1 => JNK1 + Si-JNK1
   GO:0010629
56. up-reg_JNK1: E+JNK1 => JNK1
   GO:0010628
57. phos_c-Jun (phosphorylation): active_JNK1 => c-Jun_P
   GO:0006468
58. act_MEK: PAK1 => MEK
   GO:0051247
59. act_SOS1: Grb2 => SOS1
   GO:0051247
60. DGC_act: DGC => 4 Dys- + active_DGC + DGC
   GO:0051247
61. init_CDK4 (production): (nothing) => CDK4
62. init_CDK2 (production): (nothing) => CDK2
63. Transfactor_in_nuc (transport): NFATc => NFATc_nuc
   GO:0051170
64. phosph_NFATc_JNK1 (phosphorylation): active_JNK1 + 2 NFATc => NFATc_P
   GO:0006468
65. phos_E2F (phosphorylation): 2 CDK2 + E2F_active => E2F_phos
   GO:0006468
66. dephos_RB (dephosphorylation): RB_phos_inactive => RB
   GO:0006470
67. init_compl (production): E2F + RB => E2F_RB_compl
68. init_RB (production): (nothing) => RB
69. init_CDK6 (production): (nothing) => CDK6
70. phosph_RB (phosphorylation): 2 CDK2 + E2F_RB_compl => RB_phos_inactive + E2F_active
   GO:0006468
71. phos_RB (phosphorylation): CDK6 + E2F_RB_compl => RB_phos_inactive + E2F_active
   GO:0006468
72. phosp_RB (phosphorylation): CDK4 + E2F_RB_compl => RB_phos_inactive + E2F_active
   GO:0006468
73. init_E2F (production): (nothing) => E2F
74. phosph_p53_CSNK1A1 (phosphorylation): p53 + CSNK1A1 => act_p53
   GO:0006468
75. reg_p21_p53: 5 act_p53 => p21
   GO:0070028
76. init_p53 (production): (nothing) => p53
77. transcription (transcription): E2F_active => S-Phase_genes
   GO:0006351
78. rem_S-Phase_genes (consumption): S-Phase_genes => (nothing)
79. inhib_p21_CDK2: CDK2 + p21 => (nothing)
   GO:0051248
80. inhib_E2F_RB_phos: E2F_phos + E2F_RB_compl => (nothing)
   GO:0051248
81. bind_NFATc_DNA_UTRNA: NFATc_nuc => NFATc_com_DNA
   GO:0051525
82. bind_NFATc_DNA_genes: 3 NFATc_nuc => NFATc_MEF2c_GATA4_DNA
   GO:0051525
83. degrad_Calcineurin (degradation): 3 Calcineurin => (nothing)
   GO:0030163
84. bind_NFATc_DNA_MYF5: NFATc_nuc => NFATc_comp_DNA
   GO:0051525
85. deact_NFATc_CSNK1A1: free_NFATc_nuc + CSNK1A1 => deact_NFATc_P
   GO:0051248
86. degrad_NFATc (degradation): free_NFATc_nuc => (nothing)
   GO:0030163
87. Transfactor_in_cyt (transport): deact_NFATc_P => NFATc_P
   GO:0051168
88. deact_NFATc_JNK1: active_JNK1 + free_NFATc_nuc => deact_NFATc_P
   GO:0051248

This is Grunwald2008 - Gene regulation of the Duchenne muscular dystrophy (Petri-net model) (BioModels MODEL1403120000).

Organism: Homo sapiens
Annotated as: GO:0010468